6-Hydroxytryprostatin B (cpd31156) in ModelSEED biochemistry

formula C21H25N3O3, charge 0, mass 367.1896; SMILES CC(C)=CCc1[nH]c2cc(O)ccc2c1C[C@@H]1NC(=O)[C@@H]2CCCN2C1=O; InChIKey CBQDILZSSFDSDL-OALUTQOASA-N

Synonyms: (3S,8aS)-3-{[6-hydroxy-2-(3-methylbut-2-en-1-yl)-1H-indol-3-yl]methyl}hexahydropyrrolo[1,2-a]pyrazine-1,4-dione; Desmethyltryprostatin A; desmethyltryprostatin A

KEGG C20513; MetaCyc CPD-15264; ChEBI 72762

Formed in:
- NADPH + O2 + H+ + Tryprostatin B => H2O + NADP + 6-Hydroxytryprostatin B (rxn40153, EC 1.14.13.176)
- O2 + Reduced flavin + Tryprostatin B <=> H2O + H+ + Flavin + 6-Hydroxytryprostatin B (rxn46176, EC 1.14.14.118)
- O2 + Tryprostatin B + reduced [NADPH--hemoprotein reductase] <=> H2O + H+ + 6-Hydroxytryprostatin B + oxidized [NADPH--hemoprotein reductase] (rxn50446)
Consumed in:
- S-Adenosyl-L-methionine + 6-Hydroxytryprostatin B <=> S-Adenosyl-homocysteine + H+ + Tryprostatin A (rxn40344, EC 2.1.1.293)